sigX regulon
Bacillus subtilis 168, CoryneRegNet 7

Regulator gene: BSU_23100, RNA polymerase ECF(extracytoplasmic function)-type sigma factor sigma(X)

Targets (11):
Operon starting at BSU_38500
  - dltA (BSU_38500), D-alanine:D-alanyl-carrier protein ligase subunit: site AAAATGAAACTTTTTGAGCATCTGATCGTCAAATAATCATGTGATTGTCG, experimental (DBTBS), PMID 14762009
- pbpX (BSU_16950), penicillin-binding endopeptidase X (lysozyme resistance): site TTTTTGACAACTTTTTTAGGGCTTTATTCGTCTAACAAA, experimental (DBTBS), PMID 14762009
- yqjL (BSU_23830), putative hydrolase: site TTAGAGAAACGATCGGCTAAGGTTCTCCGTCTCCCTAG, experimental (DBTBS), PMID 11866510, 12207695
- yrhH (BSU_27180), putative methyltransferase: site TCTATTGAAACATTTTTCAATACATTGCCGTCTAGTTGGTACCTT, experimental (DBTBS), PMID 9636707, 9683469, 12207695
- csbB (BSU_08600), putative bactoprenol glycosyl transferase, phage origin: site ATTGTAACAAAAAACAGGTTTAAACGACTTTAAAAAAAGGAA, experimental (DBTBS), PMID 9636707
Operon starting at BSU_00570
  - divIC (BSU_00620), cell-division initiation protein: site TTTGAAACTTCTTCCTGTGAAAATGCGTCTAACTTTTAGACG, experimental (DBTBS), PMID 9636707, 9683469, 12207695
Operon starting at BSU_02270
  - pssA (BSU_02270), phosphatidylserine synthase: site TTCCTGTAACGCTATTCGATCACTATCGTCAAATAATATAGATGGTT, experimental (DBTBS), PMID 14762009
- rapD (BSU_36380), response regulator aspartate phosphatase: site AATGTAACCAACTGTCAATGAGAGCCGTCAAAAGTTATGATA, experimental (DBTBS), PMID 9636707
Operon starting at BSU_23100
  - sigX (BSU_23100), RNA polymerase ECF(extracytoplasmic function)-type sigma factor sigma(X): site AATGTAACTTTTCAAGCTATTCATACGACAAAAAAGTGAACG, experimental (DBTBS), PMID 9139908, 9636707
Operon starting at BSU_11490
  - yjbC (BSU_11490), putative thiol oxidation management factor; putative acetyltransferase: site AAAAATGAAACCATGGCGGAAGTTCGCACGTCTTTATAGATGTA, experimental (DBTBS), PMID 10913081, 11866510, 12207695
- ywnJ (BSU_36540), putative integral inner membrane protein: site TTTTTTTCTGTTACTTTTTGCTTTGTTTTACCGTCTATGTAGTTACATGTAGG, experimental (DBTBS), PMID 14762009, 12207695
